# deleted in colorectal carcinoma
KEGG ortholog K06765
Symbol: DCC

[Pathways]
Axon guidance (map04360)
IgSF CAM signaling (map04517)
Pathways in cancer (map05200)
Colorectal cancer (map05210)

[Diseases]
Esophageal cancer (H00017)
Colorectal cancer (H00020)
Cancer of the anal canal (H00044)
Congenital mirror movements (H01287)
Horizontal gaze palsy with progressive scoliosis (H02450)

[Functional classification]
KEGG Orthology (KO) > Brite Hierarchies > Protein families: signaling and cellular processes > Cell adhesion molecules
Cell adhesion molecules > Immunoglobulin superfamily > DCC/UNC5 family

[Genes in model organisms]
Homo sapiens (human): DCC
Mus musculus (house mouse): Dcc
Rattus norvegicus (rat): Dcc
Danio rerio (zebrafish): dcc

[References]
Hedrick L et al. The DCC gene product in cellular differentiation and colorectal tumorigenesis. Genes Dev 8:1174-83 (1994) PMID:7926722
